Organism: Gloeobacter violaceus (strain ATCC 29082 / PCC 7421)

Sub-pathway: (S)-dihydroorotate from bicarbonate
Step 2 of 3: Aspartate carbamoyltransferase catalytic subunit, gene pyrB (gll2875), UniProt Q7NCV1, EC 2.1.3.2
  carbamoyl phosphate + L-aspartate = N-carbamoyl-L-aspartate + phosphate + H(+) [RHEA:20013]
  Evidence for the pathway: by sequence model

Sub-pathway: orotate from (S)-dihydroorotate (quinone route)
Step 1 of 1: Dihydroorotate dehydrogenase (quinone), gene pyrD (gll3080), UniProt Q7NC99, EC 1.3.5.2
  (S)-dihydroorotate + a quinone = orotate + a quinol [RHEA:30187]
  Cofactors: FMN
  Location: Cell membrane; Peripheral membrane protein
  Function: Catalyzes the conversion of dihydroorotate to orotate with quinone as electron acceptor.
  Evidence for the pathway: by sequence model

Sub-pathway: UMP from orotate
Step 2 of 2: Orotidine 5'-phosphate decarboxylase, gene pyrF (gll1658), UniProt Q7NK22, EC 4.1.1.23
  orotidine 5'-phosphate + H(+) = UMP + CO2 [RHEA:11596]
  Evidence for the pathway: by sequence model

Pathway: UMP biosynthesis via de novo pathway (pyrimidine metabolism) in Gloeobacter violaceus (strain ATCC 29082 / PCC 7421).
